PLAG1: pathway-derived functional interactions
Reactome functional interaction network. Organism: Homo sapiens.

PLAG1 is acted on by [expression control] PBX3.